Organism: Methanomethylophilus alvi (strain Mx1201)

Sub-pathway: O-acetyl-L-homoserine from L-homoserine
Step 1 of 1: Homoserine O-acetyltransferase, gene metAA, UniProt M9SGV8, EC 2.3.1.31
  L-homoserine + acetyl-CoA = O-acetyl-L-homoserine + CoA [RHEA:13701] PMID:28581482
  Location: Cytoplasm
  Evidence for the pathway: by sequence model

Pathway: L-methionine biosynthesis via de novo pathway (amino-acid biosynthesis) in Methanomethylophilus alvi (strain Mx1201).
